Type: synthetic organic

Targets:
1. TRH1 receptor [TRHR] (agonist, partial agonist; pKi 8.5; human; PMID 5001013)
2. TRH2 receptor [Trhr2] (agonist, partial agonist; pKi 8.9; mouse; PMID 23303050)

Ligand: MeTRH